A mathematical model (Arabidopsis thaliana)

Compartments: Arabidopsis thaliana; Arabidopsis thaliana, Cell, Cytosol; Arabidopsis thaliana, Cell, Mitochondrial Inner Membrane; Arabidopsis thaliana, Cell, Plant-Type Vacuole

Species
- Glycerol [Arabidopsis thaliana]: symbol Compound85; initial 1; HMDB HMDB0000131; KEGG C00116; PubChem 753; CHEBI:17522; cas 56-81-5
- Adenosine triphosphate [Arabidopsis thaliana]: symbol Compound414; initial 1; HMDB HMDB0000538; KEGG C00002; PubChem 5957; CHEBI:15422; cas 56-65-5
- Glycerol 3-phosphate [Arabidopsis thaliana]: symbol Compound81; initial 1; HMDB HMDB0000126; KEGG C00093; PubChem 439162; CHEBI:15978; cas 17989-41-2
- Hydrogen Ion [Arabidopsis thaliana]: symbol Compound40034; initial 1; HMDB HMDB0059597; KEGG C00080; PubChem 1038; CHEBI:15378
- Adenosine diphosphate [Arabidopsis thaliana]: symbol Compound1034; initial 1; HMDB HMDB0001341; KEGG C00008; PubChem 6022; CHEBI:16761; cas 58-64-0
- Glycerol kinase [Arabidopsis thaliana]: symbol ProteinComplex5482; initial 1; UniProt Q9M8L4 GLPK
- Glycerol kinase [Arabidopsis thaliana]: symbol Protein11604; initial 1; UniProt Q9M8L4 GLPK
- Glycerone phosphate [Arabidopsis thaliana]: symbol Compound42631; initial 1
- an electron-transfer quinone [Arabidopsis thaliana]: symbol ElementCollection231; initial 1
- electron-transfer quinol [Arabidopsis thaliana]: symbol ElementCollection232; initial 1
- Glycerol-3-phosphate dehydrogenase [Arabidopsis thaliana]: symbol ProteinComplex5483; initial 1; UniProt Q9SS48 SDP6
- Glycerol-3-phosphate dehydrogenase [Arabidopsis thaliana]: symbol Protein11605; initial 1; UniProt Q9SS48 SDP6
- DG(18:0/18:1(11Z)/0:0) [Arabidopsis thaliana]: symbol Compound3210; initial 1; HMDB HMDB0007159; KEGG C00165; PubChem 53478049
- Water [Arabidopsis thaliana]: symbol Compound1420; initial 1; HMDB HMDB0002111; KEGG C00001; PubChem 962; CHEBI:15377; cas 7732-18-5
- MG(0:0/18:1(11Z)/0:0) [Arabidopsis thaliana]: symbol Compound7133; initial 1; HMDB HMDB0011536; PubChem 53480961
- Stearic acid [Arabidopsis thaliana]: symbol Compound661; initial 1; HMDB HMDB0000827; KEGG C01530; PubChem 5281; CHEBI:28842; cas 57-11-4
- Diglyceride lipase [Arabidopsis thaliana]: symbol ProteinComplex5480; initial 1; UniProt Unknown
- Unknown [Arabidopsis thaliana]: symbol Protein9659; initial 1; UniProt Unknown
- MG(18:1(11Z)/0:0/0:0) [Arabidopsis thaliana]: symbol Compound7162; initial 1; HMDB HMDB0011566; PubChem 53480977
- cis-Vaccenic acid [Arabidopsis thaliana]: symbol Compound1812; initial 1; HMDB HMDB0240219; PubChem 5282761; CHEBI:50464; cas 506-17-2
- Acylhydrolase [Arabidopsis thaliana]: symbol ProteinComplex5481; initial 1; UniProt O49523 DSEL
- Acylhydrolase [Arabidopsis thaliana]: symbol Protein11603; initial 1; UniProt O49523 DSEL
- TG(18:0/18:1(11Z)/20:1(11Z)) [Arabidopsis thaliana]: symbol Compound25561; initial 1; HMDB HMDB0044919
- 11Z-Eicosenoic acid [Arabidopsis thaliana]: symbol Compound1510; initial 1; HMDB HMDB0002231; KEGG C16526; PubChem 5282768; CHEBI:32425; cas 26764-41-0
- Triacylglycerol lipase [Arabidopsis thaliana]: symbol ProteinComplex5479; initial 1; UniProt Q9LZA6 SDP1
- Triacylglycerol lipase [Arabidopsis thaliana]: symbol Protein11601; initial 1; UniProt Q9LZA6 SDP1
- Glycerol 3-phosphate transporter [Arabidopsis thaliana, Cell, Mitochondrial Inner Membrane]: symbol ProteinComplex5484; initial 1; UniProt Unknown

Reactions
1. Adenosine triphosphate + Glycerol ↔ Adenosine diphosphate + Glycerol 3-phosphate + Hydrogen Ion (biochemical reaction): Glycerol [Arabidopsis thaliana] + Adenosine triphosphate [Arabidopsis thaliana] <=> Glycerol 3-phosphate [Arabidopsis thaliana] + Hydrogen Ion [Arabidopsis thaliana] + Adenosine diphosphate [Arabidopsis thaliana]
   enzymatic catalyst: Glycerol kinase [Arabidopsis thaliana] (ProteinComplex5482)
2. Glycerol 3-phosphate + an electron-transfer quinone → Glycerone phosphate + electron-transfer quinol (biochemical reaction): Glycerol 3-phosphate [Arabidopsis thaliana] + an electron-transfer quinone [Arabidopsis thaliana] => Glycerone phosphate [Arabidopsis thaliana] + electron-transfer quinol [Arabidopsis thaliana]
   enzymatic catalyst: Glycerol-3-phosphate dehydrogenase [Arabidopsis thaliana] (ProteinComplex5483)
3. DG(18:0/18:1(11Z)/0:0) + Water → Hydrogen Ion + MG(0:0/18:1(11Z)/0:0) + Stearic acid (biochemical reaction): DG(18:0/18:1(11Z)/0:0) [Arabidopsis thaliana] + Water [Arabidopsis thaliana] => MG(0:0/18:1(11Z)/0:0) [Arabidopsis thaliana] + Hydrogen Ion [Arabidopsis thaliana] + Stearic acid [Arabidopsis thaliana]
   enzymatic catalyst: Diglyceride lipase [Arabidopsis thaliana]
4. MG(0:0/18:1(11Z)/0:0) → MG(18:1(11Z)/0:0/0:0) (biochemical reaction): MG(0:0/18:1(11Z)/0:0) [Arabidopsis thaliana] => MG(18:1(11Z)/0:0/0:0) [Arabidopsis thaliana]
5. MG(18:1(11Z)/0:0/0:0) + Water → Glycerol + Hydrogen Ion + cis-Vaccenic acid (biochemical reaction): MG(18:1(11Z)/0:0/0:0) [Arabidopsis thaliana] + Water [Arabidopsis thaliana] => cis-Vaccenic acid [Arabidopsis thaliana] + Hydrogen Ion [Arabidopsis thaliana] + Glycerol [Arabidopsis thaliana]
   enzymatic catalyst: Acylhydrolase [Arabidopsis thaliana] (ProteinComplex5481)
6. TG(18:0/18:1(11Z)/20:1(11Z)) + Water → 11Z-Eicosenoic acid + DG(18:0/18:1(11Z)/0:0) + Hydrogen Ion (biochemical reaction): TG(18:0/18:1(11Z)/20:1(11Z)) [Arabidopsis thaliana] + Water [Arabidopsis thaliana] => Hydrogen Ion [Arabidopsis thaliana] + DG(18:0/18:1(11Z)/0:0) [Arabidopsis thaliana] + 11Z-Eicosenoic acid [Arabidopsis thaliana]
   enzymatic catalyst: Triacylglycerol lipase [Arabidopsis thaliana] (ProteinComplex5479)
7. Glycerol 3-phosphate (→) Transport: Arabidopsis thaliana, Cell, Cytosol to Arabidopsis thaliana, Cell, Mitochondrial Inner Membrane (transport): Glycerol 3-phosphate [Arabidopsis thaliana] => Glycerol 3-phosphate [Arabidopsis thaliana]
   modifier: Glycerol 3-phosphate transporter [Arabidopsis thaliana, Cell, Mitochondrial Inner Membrane]
8. Diacylglycerol and Triacylglycerol Biosynthesis: (nothing) => TG(18:0/18:1(11Z)/20:1(11Z)) [Arabidopsis thaliana]

This is Pathway13519 (SBML model, repository BIOIN401/Project14-T2PW).

Organism: Arabidopsis thaliana